Fuentealb2016 - Genome-scale metabolic reconstruction (iPF215) of Piscirickettsia salmonis LF-89 (BioModels MODEL1610250000): biosintesis lipopolisacarido
Organism: Piscirickettsia salmonis
5 reactions and 3 genes.

- D-Glycero-D-manno-heptose7-phosphate + ATP → ADP (cpd00008_c0_c) + D-Glycero-D-manno-heptose1-7-bisphosphate in the cytoplasm. D-glycero-D-manno-heptose 7-phosphate kinase (EC 2.7.1.167), encoded by 0000000.0.peg.1190.
- H2O (cpd00001_c0_c) + D-Glycero-D-manno-heptose1-7-bisphosphate → H+ (cpd00067_c0_c) + D-Glycero-D-manno-heptose1-phosphate + Phosphate (cpd00009_c0_c) in the cytoplasm. D-glycero-D-manno-heptose 1,7-bisphosphate phosphatase (EC 3.1.3.82), no gene assigned.
- D-Glycero-D-manno-heptose1-phosphate + ATP → ADP-D-glycero-D-manno-heptose + PPi (cpd00012_c0_c) in the cytoplasm. D-glycero-D-manno-hepose 1-phosphate adenyltransferase (EC 2.7.7.70), encoded by 0000000.0.peg.1190.
- CTP + KDO → CMP-KDO + PPi (cpd00012_c0_c) in the cytoplasm. CTP:3-deoxy-D-manno-octulosonate cytidylyltransferase (EC 2.7.7.38), encoded by 0000000.0.peg.1348.
- H2O (cpd00001_c0_c) + UDP-2,3-bis(3-hydroxytetradecanoyl)glucosamine → Lipid X + UMP in the cytoplasm. UDP-2,3-bis(3-hydroxytetradecanoyl)glucosamine diphosphatase (EC 3.6.1.54), encoded by 0000000.0.peg.1806.